tetrathiomolybdate
organism not stated, Comparative Toxicogenomics Database, MeSH C020809

Tetrathiomolybdate results in decreased activity of protein mutant form:
- MAP2K1 (PMID 24717435)

Interactions in context:
- Copper inhibits the reaction [tetrathiomolybdate analog results in decreased expression of AQP1 mRNA] (PMID 19323979)
